Candidate Homo sapiens genes, from OCR of the figure and alias matching: MMP9, TIMP2, MMP2, CDH1, CTNNB1, DVL2, CCND1, GSK3B, NANOG, SOX2

Caption: Pictorial Abstract. A schematic summary showing how nuclosamide through the dysregulation of the Wnt/β-catenin signaling pathway, inhibits the stemness of OSCC cells via the downregulation of pluripotency transcription factors, suppress oral CSC -associated EMT and metastasis by upregulating vimentin and snail, while downregulating E-cadherin, as well as limit EMT-related extracellular matrix (ECM) remodeling by modulation of TIMP2, MMP2 and MMP9. Similarly, nuclosamide suppresses the cisplatin-induced oral CSC enrichment and enhances the sensitivity of the ALDH+ OSCC cells to cisplatin.
Paper: The Antihelminthic Niclosamide Inhibits Cancer Stemness, Extracellular Matrix Remodeling, and Metastasis through Dysregulation of the Nuclear β-catenin/c-Myc axis in OSCC. Lin-Hong Wang, et al. Sci Rep. 2018;8:12776. PMC6109047, F7
Pathway figure: Pictorial Abstract
